Pathway figure: l-Arginine de novo synthesis pathways
Paper: Kinetic and Cross-Sectional Studies on the Genesis of Hypoargininemia in Severe Pediatric Plasmodium falciparum Malaria. Matthew P. Rubach, et al. Infect Immun. 2019 Apr;87(4):e00655-18. PMC6434111, F1
Possible Homo sapiens genes, matched automatically to the figure's text: OTC, AR, CIT, LIVAR

Caption: (A) l-Arginine de novo synthesis pathways. Reactions 1 to 7 take place in small intestinal enterocytes, reactions 8 and 9 take place in proximal tubular cells of the kidney, and reaction 10 takes place in microvascular endothelial cells in many organs of the body. The definitions of steps 1 to 10 are as follows: 1, glutaminase; 2, pyrroline-5-carboxylase synthetase; 3, pyrroline-5-carboxylase synthetase (a bifunctional enzyme); 4, nonenzymatic reaction (equilibrium favors pyrroline-5-carboxylase): 5, proline oxidase; 6, ornithine aminotransferase; 7, ornithine carbamoyltransferase; 8 argininosuccinate synthetase; 9, argininosuccinate lyase; 10, nitric oxide synthase. (Republished from reference with permission of the publisher.) (B) Arginine balance in the healthy, fed state. The arginine balance during health (fed state) is based upon studies of human adults. The urea synthesis is cyclic, with neither a net loss nor a net gain of amino acids. The de novo synthesis of arginine occurs from the metabolism of glutamine in the gut and kidney, and arginine is also derived from proteolysis and the diet. Arginine is disposed of through the synthesis of proteins, proline, creatine, agmatine, and polyamines, as well as oxidation to carbon dioxide and water (, ). The action on arginine by arginase can occur within the liver as part of the urea cycle or extrahepatically, in many cell types, as part of arginine oxidative degradation. Arginine succinate synthetase and arginine-succinate lyase participate in arginine recycling. Under homeostatic conditions in the fed state, arginine flux is ∼70 μmol/h/kg in adult humans. The numbers in parentheses show the percentage of arginine flux through various metabolic routes (, ). (C) Metabolic scheme showing the fate of heavy isotope-labeled l-arginine and its metabolites. The figure illustrates the pathway by which [U-13C6, U-15N4]l-arginine (A+10) produces citrulline (A+9) via the nitric oxide synthase (NOS) pathway and heavy isotope-labeled [U-13C6, U-15N4]l-arginine (A+10) produces ornithine A+7 and citrulline A+7 via the arginase pathway. *, a heavy isotope atom. Accordingly, A represents the unlabeled, most abundant amino acid molecule, and the integer (A+10, A+9, or A+7) signifies the number of heavy isotope atoms on the labeled molecule, as shown by the asterisks. OTC, ornithine transcarbamoylase.
